Text mining of the figure suggests these Homo sapiens genes: RHEB, VHL, EPO, EGF, APAF1

Caption: Schematic representation of selected signaling pathways in renal cell carcinoma (RCC). Angiogenic and cell proliferating signaling cascades are upregulated in RCC tumor cells. The vascular endothelial growth factor (VEGF) and other related growth factors secreted by tumor cells stimulate angiogenic signaling in the surrounding vascular endothelial cells. In response to growth factor signaling mediated through VEGF, platelet-derived growth factor (PDGF), and KIT receptors, PI3-kinase and Ras effectors activate hypoxia pathway (HIF) transcription factors, which in turn switch on gene expression needed for angiogenesis and cell proliferation in endothelial cells. In addition to the angiogenic pathway, the Wnt pathway is also upregulated in RCC tumor cells.
Paper: Crossing Paths in Human Renal Cell Carcinoma (hRCC). Guadalupe Aparicio Gallego, et al. Int J Mol Sci. 2012;13(10):12710-12733. PMC3497295, Figure 1
Pathway figure: Selected signaling pathways in renal cell carcinoma (RCC)
